A tailoring enzyme of natural product biosynthesis.

Organism: Lactococcus lactis subsp. lactis
Cluster: nisin A (MIBiG BGC0000535)
Cofactors: Adenosine triphosphate, Mg
Dehydration relatively flexible, with hydrophobic flanking AAs preferred. Ser29 (non-dehydrated in vivo) could be dehydrated in vitro. Glutamate is also required as cofactor.

Reaction 1: dehydration. Dehydration of ser/thr in nisin A precursor peptide. Leader peptide with FNLD sequence ("box") essential for recognition. 
  CCC(C)C(NC(=O)C(CO)NC(=O)C(NC(=O)C(NC(=O)C(CCCNC(=N)N)NC(=O)C1CCCN1C(=O)C(CO)NC(=O)C(C)NC(=O)CNC(=O)C(CO)NC(=O)C(CC(=O)O)NC(=O)C(CCCCN)NC(=O)C(CCCCN)NC(=O)C(CO)NC(=O)C(NC(=O)C(CO)NC(=O)C(NC(=O)C(CC(C)C)NC(=O)C(CC(=O)O)NC(=O)C(CC(C)C)NC(=O)C(CC(N)=O)NC(=O)C(Cc1ccccc1)NC(=O)C(CC(=O)O)NC(=O)C(CCCCN)NC(=O)C(NC(=O)C(CO)NC(=O)C(N)CCSC)C(C)O)C(C)C)C(C)C)C(C)CC)C(C)O)C(=O)NC(CO)C(=O)NC(CC(C)C)C(=O)NC(CS)C(=O)NC(C(=O)N1CCCC1C(=O)NCC(=O)NC(CS)C(=O)NC(CCCCN)C(=O)NC(C(=O)NCC(=O)NC(C)C(=O)NC(CC(C)C)C(=O)NC(CCSC)C(=O)NCC(=O)NC(CS)C(=O)NC(CC(N)=O)C(=O)NC(CCSC)C(=O)NC(CCCCN)C(=O)NC(C(=O)NC(C)C(=O)NC(C(=O)NC(CS)C(=O)NC(Cc1c[nH]cn1)C(=O)NC(CS)C(=O)NC(CO)C(=O)NC(C(=O)NC(Cc1c[nH]cn1)C(=O)NC(C(=O)NC(CO)C(=O)NC(CCCCN)C(=O)O)C(C)C)C(C)CC)C(C)O)C(C)O)C(C)O)C(C)O => C=C(NC(=O)C(NC(=O)C(Cc1c[nH]cn1)NC(=O)C(NC(=O)C(CO)NC(=O)C(CS)NC(=O)C(Cc1c[nH]cn1)NC(=O)C(CS)NC(=O)C(=CC)NC(=O)C(C)NC(=O)C(=CC)NC(=O)C(CCCCN)NC(=O)C(CCSC)NC(=O)C(CC(N)=O)NC(=O)C(CS)NC(=O)CNC(=O)C(CCSC)NC(=O)C(CC(C)C)NC(=O)C(C)NC(=O)CNC(=O)C(=CC)NC(=O)C(CCCCN)NC(=O)C(CS)NC(=O)CNC(=O)C1CCCN1C(=O)C(=CC)NC(=O)C(CS)NC(=O)C(CC(C)C)NC(=O)C(=C)NC(=O)C(NC(=O)C(=C)NC(=O)C(=CC)NC(=O)C(NC(=O)C(CCCNC(=N)N)NC(=O)C1CCCN1C(=O)C(CO)NC(=O)C(C)NC(=O)CNC(=O)C(CO)NC(=O)C(CC(=O)O)NC(=O)C(CCCCN)NC(=O)C(CCCCN)NC(=O)C(CO)NC(=O)C(NC(=O)C(CO)NC(=O)C(NC(=O)C(CC(C)C)NC(=O)C(CC(=O)O)NC(=O)C(CC(C)C)NC(=O)C(CC(N)=O)NC(=O)C(Cc1ccccc1)NC(=O)C(CC(=O)O)NC(=O)C(CCCCN)NC(=O)C(NC(=O)C(CO)NC(=O)C(N)CCSC)C(C)O)C(C)C)C(C)C)C(C)CC)C(C)CC)C(C)CC)C(C)C)C(=O)NC(CCCCN)C(=O)O (Dehydration of the NisA precursor peptide. Ser29 is not dehydrated.) [intermediate]
  reaction SMARTS: [#6:1]-[#6:2]-[#6:3](-[#6:5](-[#6:200](-[#7:202]-[#6:203](-[#6:206](-[#7:208]-[#6:209](-[#6:214](-[#7:216]-[#6:217](-[#6:220](-[#7:222]-[#6:223](-[#6:407](-[#8:409])-[#6:408])-[#6:224](-[#7:226]1-[#6:230](-[#6:231](-[#7:233]-[#6:234]-[#6:235](-[#7:237]-[#6:238](-[#6:241](-[#7:243]-[#6:244](-[#6:250](-[#7:252]-[#6:253](-[#6:404](-[#8:406])-[#6:405])-[#6:254](-[#7:256]-[#6:257]-[#6:258](-[#7:260]-[#6:261](-[#6:263](-[#7:265]-[#6:266](-[#6:271](-[#7:273]-[#6:274](-[#6:279](-[#7:281]-[#6:282]-[#6:283](-[#7:285]-[#6:286](-[#6:289](-[#7:291]-[#6:292](-[#6:297](-[#7:299]-[#6:300](-[#6:305](-[#7:307]-[#6:308](-[#6:314](-[#7:316]-[#6:317](-[#6:401](-[#8:403])-[#6:402])-[#6:318](-[#7:320]-[#6:321](-[#6:323](-[#7:325]-[#6:326](-[#6:398](-[#8:400])-[#6:399])-[#6:327](-[#7:329]-[#6:330](-[#6:333](-[#7:335]-[#6:336](-[#6:343](-[#7:345]-[#6:346](-[#6:349](-[#7:351]-[#6:352](-[#6:355](-[#7:357]-[#6:358](-[#6:394](-[#6:396]-[#6:397])-[#6:395])-[#6:359](-[#7:361]-[#6:362](-[#6:369](-[#7:371]-[#6:372](-[#6:391](-[#6:393])-[#6:392])-[#6:373](-[#7:375]-[#6:376](-[#6:379](-[#7:381]-[#6:382](-[#6:388](-[#8:390])=[#8:389])-[#6:383]-[#6:384]-[#6:385]-[#6:386]-[#7:387])=[#8:380])-[#6:377]-[#8:378])=[#8:374])=[#8:370])-[#6:363]-[#6:364]2:[#7:368]:[#6:367]:[#7:366]:[#6:365]:2)=[#8:360])=[#8:356])-[#6:353]-[#8:354])=[#8:350])-[#6:347]-[#16:348])=[#8:344])-[#6:337]-[#6:338]2:[#7:342]:[#6:341]:[#7:340]:[#6:339]:2)=[#8:334])-[#6:331]-[#16:332])=[#8:328])=[#8:324])-[#6:322])=[#8:319])=[#8:315])-[#6:309]-[#6:310]-[#6:311]-[#6:312]-[#7:313])=[#8:306])-[#6:301]-[#6:302]-[#16:303]-[#6:304])=[#8:298])-[#6:293]-[#6:294](=[#8:296])-[#7:295])=[#8:290])-[#6:287]-[#16:288])=[#8:284])=[#8:280])-[#6:275]-[#6:276]-[#16:277]-[#6:278])=[#8:272])-[#6:267]-[#6:268](-[#6:270])-[#6:269])=[#8:264])-[#6:262])=[#8:259])=[#8:255])=[#8:251])-[#6:245]-[#6:246]-[#6:247]-[#6:248]-[#7:249])=[#8:242])-[#6:239]-[#16:240])=[#8:236])=[#8:232])-[#6:229]-[#6:228]-[#6:227]-1)=[#8:225])=[#8:221])-[#6:218]-[#16:219])=[#8:215])-[#6:210]-[#6:211](-[#6:213])-[#6:212])=[#8:207])-[#6:204]-[#8:205])=[#8:201])-[#7:6]-[#6:7](-[#6:9](-[#7:12]-[#6:13](-[#6:15](-[#6:197](-[#8:199])-[#6:198])-[#7:16]-[#6:17](-[#6:19](-[#6:193](-[#6:195]-[#6:196])-[#6:194])-[#7:20]-[#6:21](-[#6:23](-[#7:31]-[#6:32](-[#6:34]1-[#7:38](-[#6:39](-[#6:41](-[#7:44]-[#6:45](-[#6:47](-[#7:49]-[#6:50](-[#6:52]-[#7:53]-[#6:54](-[#6:56](-[#7:59]-[#6:60](-[#6:62](-[#7:67]-[#6:68](-[#6:70](-[#7:76]-[#6:77](-[#6:79](-[#7:85]-[#6:86](-[#6:88](-[#7:91]-[#6:92](-[#6:94](-[#6:190](-[#6:192])-[#6:191])-[#7:95]-[#6:96](-[#6:98](-[#7:101]-[#6:102](-[#6:104](-[#6:187](-[#6:189])-[#6:188])-[#7:105]-[#6:106](-[#6:108](-[#7:113]-[#6:114](-[#6:116](-[#7:121]-[#6:122](-[#6:124](-[#7:129]-[#6:130](-[#6:132](-[#7:137]-[#6:138](-[#6:140](-[#7:148]-[#6:149](-[#6:151](-[#7:156]-[#6:157](-[#6:159](-[#7:165]-[#6:166](-[#6:168](-[#6:184](-[#8:186])-[#6:185])-[#7:169]-[#6:170](-[#6:172](-[#7:175]-[#6:176](-[#6:178](-[#6:180]-[#6:181]-[#16:182]-[#6:183])-[#7:179])=[#8:177])-[#6:173]-[#8:174])=[#8:171])=[#8:167])-[#6:160]-[#6:161]-[#6:162]-[#6:163]-[#7:164])=[#8:158])-[#6:152]-[#6:153](-[#8:155])=[#8:154])=[#8:150])-[#6:141]-[#6:142]2:[#6:147]:[#6:146]:[#6:145]:[#6:144]:[#6:143]:2)=[#8:139])-[#6:133]-[#6:134](=[#8:136])-[#7:135])=[#8:131])-[#6:125]-[#6:126](-[#6:128])-[#6:127])=[#8:123])-[#6:117]-[#6:118](-[#8:120])=[#8:119])=[#8:115])-[#6:109]-[#6:110](-[#6:112])-[#6:111])=[#8:107])=[#8:103])-[#6:99]-[#8:100])=[#8:97])=[#8:93])-[#6:89]-[#8:90])=[#8:87])-[#6:80]-[#6:81]-[#6:82]-[#6:83]-[#7:84])=[#8:78])-[#6:71]-[#6:72]-[#6:73]-[#6:74]-[#7:75])=[#8:69])-[#6:63]-[#6:64](-[#8:66])=[#8:65])=[#8:61])-[#6:57]-[#8:58])=[#8:55])=[#8:51])-[#6:48])=[#8:46])-[#6:42]-[#8:43])=[#8:40])-[#6:37]-[#6:36]-[#6:35]-1)=[#8:33])-[#6:24]-[#6:25]-[#6:26]-[#7:27]-[#6:28](-[#7:30])=[#7:29])=[#8:22])=[#8:18])=[#8:14])-[#6:10]-[#8:11])=[#8:8])-[#6:4]>>[#6:1]-[#6:2]-[#6:3](-[#6:5](-[#6:200](-[#7:202]-[#6:203](-[#6:206](-[#7:208]-[#6:209](-[#6:214](-[#7:216]-[#6:217](-[#6:220](-[#7:222]-[#6:223](=[#6:407]-[#6:408])-[#6:224](-[#7:226]1-[#6:230](-[#6:231](-[#7:233]-[#6:234]-[#6:235](-[#7:237]-[#6:238](-[#6:241](-[#7:243]-[#6:244](-[#6:250](-[#7:252]-[#6:253](=[#6:404]-[#6:405])-[#6:254](-[#7:256]-[#6:257]-[#6:258](-[#7:260]-[#6:261](-[#6:263](-[#7:265]-[#6:266](-[#6:271](-[#7:273]-[#6:274](-[#6:279](-[#7:281]-[#6:282]-[#6:283](-[#7:285]-[#6:286](-[#6:289](-[#7:291]-[#6:292](-[#6:297](-[#7:299]-[#6:300](-[#6:305](-[#7:307]-[#6:308](-[#6:314](-[#7:316]-[#6:317](=[#6:401]-[#6:402])-[#6:318](-[#7:320]-[#6:321](-[#6:323](-[#7:325]-[#6:326](=[#6:398]-[#6:399])-[#6:327](-[#7:329]-[#6:330](-[#6:333](-[#7:335]-[#6:336](-[#6:343](-[#7:345]-[#6:346](-[#6:349](-[#7:351]-[#6:352](-[#6:355](-[#7:357]-[#6:358](-[#6:394](-[#6:396]-[#6:397])-[#6:395])-[#6:359](-[#7:361]-[#6:362](-[#6:369](-[#7:371]-[#6:372](-[#6:391](-[#6:393])-[#6:392])-[#6:373](-[#7:375]-[#6:376](-[#6:379](-[#7:381]-[#6:382](-[#6:388](-[#8:390])=[#8:389])-[#6:383]-[#6:384]-[#6:385]-[#6:386]-[#7:387])=[#8:380])=[#6:377])=[#8:374])=[#8:370])-[#6:363]-[#6:364]2:[#7:368]:[#6:367]:[#7:366]:[#6:365]:2)=[#8:360])=[#8:356])-[#6:353]-[#8:354])=[#8:350])-[#6:347]-[#16:348])=[#8:344])-[#6:337]-[#6:338]2:[#7:342]:[#6:341]:[#7:340]:[#6:339]:2)=[#8:334])-[#6:331]-[#16:332])=[#8:328])=[#8:324])-[#6:322])=[#8:319])=[#8:315])-[#6:309]-[#6:310]-[#6:311]-[#6:312]-[#7:313])=[#8:306])-[#6:301]-[#6:302]-[#16:303]-[#6:304])=[#8:298])-[#6:293]-[#6:294](=[#8:296])-[#7:295])=[#8:290])-[#6:287]-[#16:288])=[#8:284])=[#8:280])-[#6:275]-[#6:276]-[#16:277]-[#6:278])=[#8:272])-[#6:267]-[#6:268](-[#6:269])-[#6:270])=[#8:264])-[#6:262])=[#8:259])=[#8:255])=[#8:251])-[#6:245]-[#6:246]-[#6:247]-[#6:248]-[#7:249])=[#8:242])-[#6:239]-[#16:240])=[#8:236])=[#8:232])-[#6:229]-[#6:228]-[#6:227]-1)=[#8:225])=[#8:221])-[#6:218]-[#16:219])=[#8:215])-[#6:210]-[#6:211](-[#6:213])-[#6:212])=[#8:207])=[#6:204])=[#8:201])-[#7:6]-[#6:7](-[#6:9](-[#7:12]-[#6:13](-[#6:15](=[#6:197]-[#6:198])-[#7:16]-[#6:17](-[#6:19](-[#6:193](-[#6:195]-[#6:196])-[#6:194])-[#7:20]-[#6:21](-[#6:23](-[#7:31]-[#6:32](-[#6:34]1-[#7:38](-[#6:39](-[#6:41](-[#7:44]-[#6:45](-[#6:47](-[#7:49]-[#6:50](-[#6:52]-[#7:53]-[#6:54](-[#6:56](-[#7:59]-[#6:60](-[#6:62](-[#7:67]-[#6:68](-[#6:70](-[#7:76]-[#6:77](-[#6:79](-[#7:85]-[#6:86](-[#6:88](-[#7:91]-[#6:92](-[#6:94](-[#6:190](-[#6:192])-[#6:191])-[#7:95]-[#6:96](-[#6:98](-[#7:101]-[#6:102](-[#6:104](-[#6:187](-[#6:188])-[#6:189])-[#7:105]-[#6:106](-[#6:108](-[#7:113]-[#6:114](-[#6:116](-[#7:121]-[#6:122](-[#6:124](-[#7:129]-[#6:130](-[#6:132](-[#7:137]-[#6:138](-[#6:140](-[#7:148]-[#6:149](-[#6:151](-[#7:156]-[#6:157](-[#6:159](-[#7:165]-[#6:166](-[#6:168](-[#6:184](-[#8:186])-[#6:185])-[#7:169]-[#6:170](-[#6:172](-[#7:175]-[#6:176](-[#6:178](-[#6:180]-[#6:181]-[#16:182]-[#6:183])-[#7:179])=[#8:177])-[#6:173]-[#8:174])=[#8:171])=[#8:167])-[#6:160]-[#6:161]-[#6:162]-[#6:163]-[#7:164])=[#8:158])-[#6:152]-[#6:153](-[#8:155])=[#8:154])=[#8:150])-[#6:141]-[#6:142]2:[#6:147]:[#6:146]:[#6:145]:[#6:144]:[#6:143]:2)=[#8:139])-[#6:133]-[#6:134](=[#8:136])-[#7:135])=[#8:131])-[#6:125]-[#6:126](-[#6:127])-[#6:128])=[#8:123])-[#6:117]-[#6:118](-[#8:120])=[#8:119])=[#8:115])-[#6:109]-[#6:110](-[#6:112])-[#6:111])=[#8:107])=[#8:103])-[#6:99]-[#8:100])=[#8:97])=[#8:93])-[#6:89]-[#8:90])=[#8:87])-[#6:80]-[#6:81]-[#6:82]-[#6:83]-[#7:84])=[#8:78])-[#6:71]-[#6:72]-[#6:73]-[#6:74]-[#7:75])=[#8:69])-[#6:63]-[#6:64](-[#8:66])=[#8:65])=[#8:61])-[#6:57]-[#8:58])=[#8:55])=[#8:51])-[#6:48])=[#8:46])-[#6:42]-[#8:43])=[#8:40])-[#6:37]-[#6:36]-[#6:35]-1)=[#8:33])-[#6:24]-[#6:25]-[#6:26]-[#7:27]-[#6:28](-[#7:30])=[#7:29])=[#8:22])=[#8:18])=[#8:14])=[#6:10])=[#8:8])-[#6:4]
  evidence: Heterologous expression, Knock-out studies, Surface plasmon resonance; doi:10.1074/jbc.M111.263210

References: doi:10.1021/bi050081h, doi:10.1007/s00018-007-7171-2, doi:10.1073/pnas.1222488110

The enzyme is NisB, Dehydratase (MITE MITE0000233; uniprot D9IXB6, genpept ADJ56353.1).